Prkag3, protein kinase, AMP-activated, gamma 3 non-catalytic subunit (Rattus norvegicus)
============================================================

Lipid-related gene in the LIPID MAPS Proteome Database (LMP013209). Gene ID 301518. UniProt D4A7E4.

Synonyms: Ampkg3;
Alternate names: 5'-AMP-activated protein kinase subunit gamma-3; AMP-activated protein kinase gamma 3 subunit; protein kinase, AMP-activated, gamma 3 non-catatlytic subunit;
Map Location: 9q33
KEGG pathways: Adipocytokine signaling pathway; AMPK signaling pathway; Circadian rhythm; FoxO signaling pathway; Hypertrophic cardiomyopathy (HCM); Insulin signaling pathway; Non-alcoholic fatty liver disease (NAFLD); Oxytocin signaling pathway
Reactome pathways: Activation of PPARGC1A (PGC-1alpha) by phosphorylation; Energy dependent regulation of mTOR by LKB1-AMPK; IGF1R signaling cascade; Insulin receptor signalling cascade; IRS-mediated signalling; IRS-related events; IRS-related events triggered by IGF1R; Membrane Trafficking; Mitochondrial biogenesis; mTOR signalling; Organelle biogenesis and maintenance; PI3K Cascade; PKB-mediated events; Regulation of AMPK activity via LKB1; Regulation of Rheb GTPase activity by AMPK; Signaling by Insulin receptor; Signaling by Type 1 Insulin-like Growth Factor 1 Receptor (IGF1R); Signal Transduction; Translocation of GLUT4 to the plasma membrane
GO function: adenyl nucleotide binding (IEA); kinase activity (IEA)
GO process: glucose transport (IEA); glycogen biosynthetic process (IEA); protein phosphorylation (IMP)
GO component: AMP-activated protein kinase complex (IDA); extracellular space (IEA)
Domains: CBS domain